L-methionine biosynthesis I (MetaCyc pathway; reactions matched in BKMS-react)

- methionine synthase (EC 2.1.1.13) [Homo sapiens MTR; Mus musculus Mtr; Escherichia coli K-12 metH]; 5-methyltetrahydropteroyltriglutamate-homocysteine S-methyltransferase (EC 2.1.1.14) [Saccharomyces cerevisiae S288C MET6; Escherichia coli K-12 metE; Arabidopsis thaliana MS1, MS2, MS3; Bacillus subtilis subsp. subtilis str. 168 metE]: 5-methyltetrahydropteroyltri-L-glutamate + L-homocysteine = tetrahydropteroyltri-L-glutamate + L-methionine
   note: natural substrates
   ids: KEGG R04405; MetaCyc HOMOCYSMET-RXN; BRENDA BR40568
- homoserine O-succinyltransferase (EC 2.3.1.46) [Escherichia coli K-12 metAS]: succinyl-CoA + L-homoserine = CoA + O-succinyl-L-homoserine
   note: natural substrates
   ids: KEGG R01777; MetaCyc HOMSUCTRAN-RXN; SABIO-RK 1870; BRENDA BR44047
- cystathionine gamma-synthase (EC 2.5.1.48) [Saccharomyces cerevisiae S288C STR2, YML082W; Escherichia coli K-12 metB]: O4-succinyl-L-homoserine + L-cysteine = L-cystathionine + succinate
   note: natural substrates
   ids: KEGG R02508,R03260; MetaCyc O-SUCCHOMOSERLYASE-RXN; SABIO-RK 3081; BRENDA BR47465
- methionine synthase (EC 2.1.1.13) [Homo sapiens MTR; Mus musculus Mtr; Escherichia coli K-12 metH]; 5-methyltetrahydropteroyltriglutamate-homocysteine S-methyltransferase (EC 2.1.1.14) [Saccharomyces cerevisiae S288C MET6; Escherichia coli K-12 metE; Arabidopsis thaliana MS1, MS2, MS3; Bacillus subtilis subsp. subtilis str. 168 metE]: 5-methyltetrahydrofolate + L-homocysteine = tetrahydrofolate + L-methionine
   note: natural substrates
   ids: KEGG R00946; MetaCyc HOMOCYSMETB12-RXN; SABIO-RK 1260; BRENDA BR40552
- cystathionine beta-synthase (EC 4.2.1.22) [Homo sapiens CBS; Mus musculus Cbs; Saccharomyces cerevisiae S288C CYS4]; cystathionine gamma-lyase (EC 4.4.1.1) [Homo sapiens CTH; Mus musculus Cth; Saccharomyces cerevisiae S288C CYS3; Arabidopsis thaliana DES1; Bacillus subtilis subsp. subtilis str. 168 mccB]; cysteine-S-conjugate beta-lyase (EC 4.4.1.13) [Homo sapiens KYAT1, KYAT3; Mus musculus Kyat1, Kyat3; Saccharomyces cerevisiae S288C IRC7, STR3; Escherichia coli K-12 malY, metC; Arabidopsis thaliana At3g57050; Bacillus subtilis subsp. subtilis str. 168 patB, metC]; L-cysteine desulfidase (EC 4.4.1.28) [Escherichia coli K-12 metC; Arabidopsis thaliana LCD]; dimethylpropiothetin dethiomethylase (EC 4.4.1.3); cystathionine gamma-synthase (EC 2.5.1.48) [Saccharomyces cerevisiae S288C STR2, YML082W; Escherichia coli K-12 metB]; mimosinase (EC 3.5.1.61): L-cystathionine + H2O = L-homocysteine + pyruvate + NH3
   note: natural substrates
   ids: KEGG R01286; MetaCyc CYSTATHIONINE-BETA-LYASE-RXN; SABIO-RK 1500,1501; BRENDA BR3446
Gene names in square brackets are Swiss-Prot proteins with that EC number.